Organism: Thermotoga petrophila (strain ATCC BAA-488 / DSM 13995 / JCM 10881 / RKU-1)

Sub-pathway: L-isoleucine from 2-oxobutanoate
Step 2 of 4: Ketol-acid reductoisomerase (NADP(+)), gene ilvC (Tpet_0370), UniProt A5IJM5, EC 1.1.1.86
  (2R)-2,3-dihydroxy-3-methylbutanoate + NADP(+) = (2S)-2-acetolactate + NADPH + H(+) [RHEA:22068]
  (2R,3R)-2,3-dihydroxy-3-methylpentanoate + NADP(+) = (S)-2-ethyl-2-hydroxy-3-oxobutanoate + NADPH + H(+) [RHEA:13493]
  Cofactors: Mg(2+)
  Evidence for the pathway: by sequence model
Step 3 of 4: Dihydroxy-acid dehydratase, gene ilvD (Tpet_0369), UniProt A5IJM4, EC 4.2.1.9
  (2R)-2,3-dihydroxy-3-methylbutanoate => 3-methyl-2-oxobutanoate + H2O [RHEA:24809]
  (2R,3R)-2,3-dihydroxy-3-methylpentanoate => (S)-3-methyl-2-oxopentanoate + H2O [RHEA:27694]
  Cofactors: [2Fe-2S] cluster, Mg(2+)
  Evidence for the pathway: by sequence model

Pathway: L-isoleucine biosynthesis (amino-acid biosynthesis) in Thermotoga petrophila (strain ATCC BAA-488 / DSM 13995 / JCM 10881 / RKU-1).
